increased mantel display leads to Induced parturition
Key event relationship 1322, AOP-Wiki
Upstream event: increased mantel display
Downstream event: Induced parturition

Part of:
- 5-hydroxytryptamine transporter inhibition leading to decreased reproductive success and population decline (AOP 203)
- 5-hydroxytryptamine transporter inhibition leading to increased reproductive success and population increase (AOP 204)